Relations of Homo sapiens 1-methyluric acid in Comparative Toxicogenomics Database, through Pathway Commons

1-methyluric acid is produced from 1-methyl-7H-xanthine.